Data on one enzyme class from the literature (BRENDA)
Reaction: estradiol-17alpha + NAD(P)+ = estrone + NAD(P)H + H+

LaRhee, L.H.; Warren, J.C. Purification and characterization of epimeric estradiol dehydrogenases (17alpha and 17beta) from equine placenta (1984), Biochemistry, 23, 486-491.
Organisms: Equus caballus
Substrates and products: 17alpha-estradiol + NAD(P)+ -> estrone + NAD(P)H
Cofactors: NAD+ (preferred); NADP+ (40% of NAD+ activity)
KM: 0.0017 mM for 17alpha-estradiol
Source tissue: placenta
Subunits: x * 33000, SDS-PAGE
Molecular weight: 33000 Da (x * 33000, SDS-PAGE); 52500 Da (gel filtration)
pH optimum: 9-9.5
pH range: 8-10
Storage: 4°C, phosphate buffer, pH 7.0, 1 mM dithiothreitol, at least 1 month

Johnston, J.; Renwick, A.G.C. Oestradiol-17alpha dehydrogenase from chicken liver (1984), Biochem. J., 222, 761-768.
Organisms: Gallus gallus
Substrates and products: 17alpha-estradiol + NAD(P)+ -> estrone + NAD(P)H; 17alpha-hydroxy-4-androsten-3-one + NADP+ <=> 4-androsten-3,17-dione + NADPH (epitestosterone); 17beta-hydroxy-4-androsten-3-one + NADP+ -> 4-androsten-3,17-dione + NADPH (testosterone); 5alpha-androstan-3beta,17alpha-diol + NADP+ -> 3beta-hydroxy-5alpha-androstan-17-one + NADPH
Cofactors: NAD+; NADP+
Inhibitors (-): 17beta-(1-Oxoprop-2-ynyl)androst-4-ene-3-one
KM: 0.0087-0.011 mM for NADP+; 0.017-0.025 mM for 17alpha-estradiol
Specific activity: 0.2 µmol/min/mg
Source tissue: liver
pH optimum: 9-9.5
Storage: -20°C, 50% v/v glycerol
Purification: 2 forms

Hasnain, S.; Williamson, D.G. Properties of the multiple forms of the soluble 17alpha-hydroxy steroid dehydrogenase of rabbit liver (1977), Biochem. J., 161, 279-283.
Organisms: Oryctolagus cuniculus
Substrates and products: 17alpha-estradiol + NAD(P)+ -> estrone + NAD(P)H; 17alpha-hydroxy-4-androsten-3-one + NADP+ <=> 4-androsten-3,17-dione + NADPH (epitestosterone); estradiol-17alpha 3-galacturonide + NADP+ -> estrone 3-galacturonide + NADPH; estradiol-17alpha 3-glucoside + NADP+ -> estrone 3-glucoside + NADPH; estradiol-17alpha 3-glucuronide + NADP+ -> estrone 3-glucuronide + NADPH
Cofactors: NAD+; NADP+
Inhibitors (-): Epitestosterone (substrate inhibition for all isoforms at concentration above 0.003 mM, not observed with other substrates)
KM: 0.0002-0.0052 mM for Epitestosterone (for six isoforms); 0.001-0.0051 mM for 17alpha-estradiol 3-glucuronide (for six isoforms); 0.0024-0.0088 mM for 17alpha-estradiol (for six isoforms)
Specific activity: 0.003-0.009 µmol/min/mg (isoform IA, IB, IID, III, 17alpha-estradiol 3-glucuronide); 0.007-0.015 µmol/min/mg (six isoforms, 17alpha-estradiol); 0.041-0.2 µmol/min/mg (six isoforms, epitestosterone); 0.047 µmol/min/mg (isoform IIC, 17alpha-estradiol 3-glucuronide); 0.18 µmol/min/mg (isoform IC, 17alpha-estradiol 3-glucuronide)
Source tissue: liver
Subunits: x * 39600, SDS-PAGE, all 8 forms
Molecular weight: 39600 Da (x * 39600, SDS-PAGE, all 8 forms)
Purification: 8 forms, six of them purified to homogenity: IA, IB, IC, IIC, IID, III

Hasnain, S.; Williamson, D.G. Purification of multiple forms of the soluble 17alpha-hydroxy steroid dehydrogenase or rabbit liver (1975), Biochem. J., 147, 457-461.
Organisms: Oryctolagus cuniculus
Substrates and products: 17alpha-estradiol + NAD(P)+ -> estrone + NAD(P)H; 17alpha-hydroxy-4-androsten-3-one + NADP+ <=> 4-androsten-3,17-dione + NADPH (epitestosterone); estradiol-17alpha 3-glucuronide + NADP+ -> estrone 3-glucuronide + NADPH (isoform IC is more specific for this substrate than for 17alpha-estradiol)
Source tissue: liver
Purification: 8 forms, six of them purified to homogenity: IA, IB, IC, IIC, IID, III

Renwick, A.G.C.; Engel, L.L. The partial purification of 17alpha- and 17beta-estradiol dehydrogenase activities from chicken liver (1967), Biochim. Biophys. Acta, 146, 336-348.
Organisms: Gallus gallus
Substrates and products: 17alpha-estradiol + NAD(P)+ <=> estrone + NAD(P)H
Cofactors: NAD+; NADP+ (preferred); NADPH
KM: 0.0038 mM for NADP+
Source tissue: liver
pH optimum: 9-9.5
Storage: 4°C, 5 mM phosphate buffer, pH 7.2, 20% v/v glycerol, at least 3 days
Purification: partial

Hasnain, S.; Williamson, D.G. The separation and partial purification of the soluble 17alpha- and 17beta-hydroxysteroid dehydrogenases of rabbit liver (1974), Can. J. Biochem., 52, 120-125.
Organisms: Oryctolagus cuniculus
Substrates and products: 17alpha-estradiol + NAD(P)+ -> estrone + NAD(P)H; estradiol-17alpha 3-glucuronide + NADP+ -> estrone 3-glucuronide + NADPH
Cofactors: NAD+; NADP+ (activity 20 times greater than with NAD+)
Source tissue: liver

De Prada, P.; Setchell, K.D.R.; Hylemon, P.B. Purification and characterization of a novel 17alpha-hydroxysteroid dehydrogenase from an intestinal Eubacterium sp. VPI 12708 (1994), J. Lipid Res., 35, 922-929.
Organisms: Eubacterium sp., Eubacterium sp. VPI 12708
Substrates and products: 17alpha-estradiol + NAD(P)+ <=> estrone + NAD(P)H [Eubacterium sp., Eubacterium sp. VPI 12708]; 17alpha-hydroxy-4-androsten-3-one + NADP+ <=> 4-androsten-3,17-dione + NADPH (epitestosterone) [Eubacterium sp., Eubacterium sp. VPI 12708]
Cofactors: NADP+ (highly specific for) [Eubacterium sp.]
Metals and ions: Mg2+ [Eubacterium sp.]; Zn2+ [Eubacterium sp.]
Inhibitors (-): EDTA [Eubacterium sp.]
KM: 0.002 mM for NADP+ [Eubacterium sp.]; 0.005 mM for NADPH [Eubacterium sp.]; 0.031 mM for 4-androsten-3,17-dione [Eubacterium sp.]; 0.07 mM for Epitestosterone [Eubacterium sp.]
Specific activity: 1.8 µmol/min/mg (oxidation of 17alpha-hydroxy-4-androsten-3-one) [Eubacterium sp.]; 3.25 µmol/min/mg (reduction of 4-androsten-3,17-dione) [Eubacterium sp.]
Subunits: tetramer (4 * 42000, SDS-PAGE) [Eubacterium sp.]
Molecular weight: 42000 Da (4 * 42000, SDS-PAGE) [Eubacterium sp.]; 160000 Da (gel filtration) [Eubacterium sp.]
pH optimum: 5.5-7 (reduction of 4-androsten-3,17-dione) [Eubacterium sp.]; 6.5 (oxidation of 17alpha-hydroxy-4-androsten-3-one) [Eubacterium sp.]
Stability: sensitive to molecular oxygen [Eubacterium sp.]

Bellemare, V.; Faucher, F.; Breton, R.; Luu-The, V. Characterization of 17alpha-hydroxysteroid dehydrogenase activity (17alpha-HSD) and its involvement in the biosynthesis of epitestosterone (2005), BMC Biochem., 6, 12.
Organisms: Mus musculus
Natural substrates and products: the enzyme is involved in the biosynthesis of epitestosterone, the 17alpha-epimer of testosterone
Substrates and products: 5alpha-dihydrotestosterone + NADPH -> 5alpha-androstane-3alpha,17alpha-diol + NADP+; 5alpha-pregnane-3,20-dione + NADPH + H+ -> 3alpha,5alpha-3-hydroxypregnan-20-one + NADP+; androstanedione + NADPH -> 5alpha-androstane-3-one-17alpha-ol + NADP+; androstenedione + NADPH + H+ -> epitestosterone + NADP+; androsterone + NADPH -> 5alpha-androstane-3alpha,17alpha-diol + NADP+; dehydroepiandrosterone + NADPH -> 5-androstene-3alpha,17alpha-diol + NADP+; substrate specificity of the recombinant enzyme, overview
Cofactors: NADPH
Source tissue: kidney (high expression level); enzyme tissue distribution in male and female mice, overview
pH optimum: 7.3 (assay at)
Cloning: cDNA cloning, subcloning in Escherichia coli, expression as GST-fusion protein in Escherichia coli strain BL21(DE3), stable expression in HEK-293 cells
Purification: recombinant GST-fusion enzyme from Escherichia coli strain BL21(DE3) by glutathione affinity chromatography

Enzyme: EC 1.1.1.148: estradiol 17alpha-dehydrogenase.
Class: Oxidoreductases > Acting on the CH-OH group of donors > With NAD+ or NADP+ as acceptor
Synonyms: 17alpha-estradiol dehydrogenase, 17alpha-HSD, 17alpha-hydroxy steroid dehydrogenase, 17alpha-hydroxy steroid oxidoreductase, 17alpha-hydroxysteroid dehydrogenase, 17alpha-hydroxysteroid oxidoreductase, estradiol 17alpha-oxidoreductase, More
KEGG pathways: Microbial metabolism in diverse environments; Steroid hormone biosynthesis
BRENDA pathways: androgen and estrogen metabolism
MetaCyc pathways: 11-oxyandrogens biosynthesis; allopregnanolone biosynthesis; androgen biosynthesis; digitoxigenin biosynthesis; testosterone and androsterone degradation to androstendione (aerobic)
Hasnain 1977, Protein: eight isoforms
Hasnain 1975, Protein: eight isoforms
De Prada 1994, Protein: inducible by growth on androstenedione and cholic acid, not deoxycholic acid; VPI 12708 [Eubacterium sp.]; VPI 12708 [Eubacterium sp. VPI 12708]
De Prada 1994, Names used: 17alpha-hydroxysteroid dehydrogenase [Eubacterium sp.]; N-terminal sequence comparison of several enzymes: 17alpha-hydroxysteroid dehydrogenase belongs to the disulfide oxidoreductase family, subfamily dihydrolipoamide dehydrogenases [Eubacterium sp.]
Bellemare 2005, Protein: Akr1c21 (Q91WR5)
Bellemare 2005, Names used: 17alpha-HSD; 17alpha-hydroxysteroid dehydrogenase